Organism: Homo sapiens

Regulation collected from pathway and interaction resources:
1. AR (Androgen receptor) regulates transcription of [this gene product] [HTRIdb; PMID 20610535]

Intercellular roles and location: intracellular

Target: ALDH8A1
Identifier: Q9H2A2
Protein name: 2-aminomuconic semialdehyde dehydrogenase